Organism: Homo sapiens

Complexes listed under this subunit:
[this subunit] [Guide2Pharma; PMID 8349705, 7681836]

Subunit: CCK